KCNH7 (Homo sapiens): relations recorded in Comparative Toxicogenomics Database
This database curates links between chemicals and genes. Its gene-to-gene pairs are inferred by rule, often only because both genes are linked to the same chemical, so the cited papers may not show a direct effect.

KCNH7 has its expression controlled by NOG [PMID 27188386].
KCNH7 has its state changed by CXCL8 [PMID 25435355, 28238931]; HSPA1A [PMID 25435355, 31730894].
KCNH7 is affected by 4,4'-sulfonyldiphenol [PMID 31601247]; N-Nitrosopyrrolidine [PMID 32234424]; O-methyleugenol [PMID 32234424]; benzo[a]pyrene [PMID 25435355, 27901495, 32234424]; dorsomorphin [PMID 27188386]; doxorubicin [PMID 29803840]; levonorgestrel [PMID 19074003]; paracetamol [PMID 29067470]; phenylmercury acetate [PMID 27188386]; silicon dioxide [PMID 23806026]; sodium arsenite [PMID 22714537]; testosterone undecanoate [PMID 19074003]; triclosan [PMID 30510588]; valproic acid [PMID 24383497, 26272509, 27188386].